Propanoate metabolism (pathway)

ModelSEED model template for microbial. Each reaction is followed by the functional roles that bring it into a model.

H+ + Malonyl-CoA <=> CO2 + Acetyl-CoA (rxn00174; conditional)
Acetyl-CoA + Malonate <=> Acetate + Malonyl-CoA (rxn00534; conditional)
Acetate + Acetoacetyl-CoA <=> Acetyl-CoA + Acetoacetate (rxn00990; conditional)
  requires: Acetyl-CoA:acetoacetyl-CoA transferase, alpha subunit (EC 2.8.3.8) AND Acetyl-CoA:acetoacetyl-CoA transferase, beta subunit (EC 2.8.3.8)
H+ + Acetoacetate <=> CO2 + Acetone (rxn00995; conditional)
NADPH + H+ + Acetone <=> NADP + 2-Propanol (rxn01130; conditional)
  requires: isopropanol dehydrogenase (NADP+) (EC 1.1.1.80)
ATP + CoA + Succinate <=> ADP + Phosphate + Succinyl-CoA (rxn00285; conditional)
  requires: Succinyl-CoA ligase [ADP-forming] alpha chain (EC 6.2.1.5) AND Succinyl-CoA ligase [ADP-forming] beta chain (EC 6.2.1.5)
CoA + Succinate + GTP <=> Phosphate + GDP + Succinyl-CoA (rxn00306; conditional)
  requires: Succinyl-CoA ligase [GDP-forming] beta chain (EC 6.2.1.4) OR Succinyl-CoA ligase [GDP-forming] alpha chain (EC 6.2.1.4)
Methylisocitrate <=> Pyruvate + Succinate (rxn00289; conditional)
  requires: Methylisocitrate lyase (EC 4.1.3.30)
Pyruvate + Malonyl-CoA <=> Acetyl-CoA + Oxaloacetate (rxn00258; conditional)
H2O + Oxaloacetate + Propionyl-CoA => CoA + H+ + 2-Methylcitrate (rxn00679; conditional)
  requires: 2-methylcitrate synthase (EC 2.3.3.5)
Phosphate + Propionyl-CoA <=> CoA + Propionyl phosphate (rxn00670; conditional)
  requires: Phosphate acetyltransferase (EC 2.3.1.8)
ATP + Propionate <=> ADP + Propionyl phosphate (rxn00985; conditional)
  requires: Acetate kinase (EC 2.7.2.1) OR Propionate kinase (EC 2.7.2.15) OR Propionate kinase, propanediol utilization (EC 2.7.2.1) OR propionate kinase (EC 2.7.2.15)
H+ + D-methylmalonyl-CoA => CO2 + Propionyl-CoA (rxn00672; conditional)
  requires: Methylmalonyl-CoA decarboxylase, beta chain (EC 4.1.1.41) OR Methylmalonyl-CoA decarboxylase (EC 4.1.1.41) OR Methylmalonyl-CoA decarboxylase, alpha chain (EC 4.1.1.41)
ATP + CoA + Propionate <=> ADP + Phosphate + Propionyl-CoA (rxn00669; conditional)
  requires: (Acetyl-coenzyme A synthetase (EC 6.2.1.1) AND Propionate--CoA ligase (EC 6.2.1.17)) OR (Acetyl-CoA synthetase (ADP-forming) alpha chain (EC 6.2.1.13) AND Acetyl-CoA synthetase (ADP-forming) beta chain (EC 6.2.1.13))
Pyruvate + D-methylmalonyl-CoA <=> Oxaloacetate + Propionyl-CoA (rxn00678; conditional)
Propionate + Lactoyl-CoA <=> Propionyl-CoA + L-Lactate (rxn01056; conditional)
CoA + 2-Oxobutyrate <=> Formate + Propionyl-CoA (rxn04794; conditional)
  requires: Pyruvate formate-lyase (EC 2.3.1.54) OR 2-ketobutyrate formate-lyase (EC 2.3.1.-)
NAD + CoA + Propanal <=> NADH + H+ + Propionyl-CoA (rxn09944; conditional)
  requires: CoA-acylating propionaldehyde dehydrogenase
CoA + Propionyladenylate => AMP + H+ + Propionyl-CoA (rxn00675; conditional)
  requires: Acetyl-coenzyme A synthetase (EC 6.2.1.1)
H2O + 1-Aminocyclopropane-1-carboxylate <=> NH3 + 2-Oxobutyrate (rxn00738; conditional)
NAD + 2-Hydroxybutyrate <=> NADH + H+ + 2-Oxobutyrate (rxn00741; conditional)
  requires: L-lactate dehydrogenase (EC 1.1.1.27)
Glycerone-phosphate => Phosphate + 2-Oxopropanal (rxn00748; conditional)
  requires: Methylglyoxal synthase (EC 4.2.3.3)
NADPH + H+ + 2-Oxopropanal <=> NADP + Acetol (rxn01832; gapfilling)
NADH + H+ + 2-Oxopropanal <=> NAD + Acetol (rxn26144; gapfilling)
PPi + Propionyladenylate => ATP + H+ + Propionate (rxn00986; conditional)
  requires: Acetyl-coenzyme A synthetase (EC 6.2.1.1)
NAD + 1,2-Propanediol <=> NADH + H+ + L-Lactaldehyde (rxn01615; conditional)
  requires: Lactaldehyde reductase (EC 1.1.1.77) OR lactaldehyde reductase (EC 1.1.1.77)
NAD + L-Lactaldehyde <=> NADH + H+ + 2-Oxopropanal (rxn15341; gapfilling)
1,2-Propanediol => H2O + Propanal (rxn01709; conditional)
  requires: Propanediol dehydratase large subunit (EC 4.2.1.28) OR Propanediol dehydratase small subunit (EC 4.2.1.28) OR Propanediol dehydratase medium subunit (EC 4.2.1.28)
NADH + H+ + Propanal <=> NAD + Optal (rxn01710; conditional)
  requires: 1,3-propanediol dehydrogenase (EC 1.1.1.202)
H2O + D-methylmalonyl-CoA <=> CoA + H+ + Methylmalonate (rxn01995; conditional)
Lactoyl-CoA <=> H2O + Acrylyl-CoA (rxn02123; conditional)
beta-Alanyl-CoA <=> NH3 + Acrylyl-CoA (rxn02182; conditional)
3-Hydroxypropanoyl-CoA <=> H2O + Acrylyl-CoA (rxn02181; conditional)
  requires: Enoyl-CoA hydratase (EC 4.2.1.17)
NAD + CoA + 3-Oxo-2-methylpropanoate <=> NADH + H+ + L-methylmalonyl-CoA (rxn02424; conditional)
2-Methylcitrate <=> H2O + cis-2-Methylaconitate (rxn03060; conditional)
  requires: 2-methylcitrate dehydratase (EC 4.2.1.79) OR 2-methylcitrate dehydratase FeS dependent (EC 4.2.1.79)
Methylisocitrate <=> H2O + cis-2-Methylaconitate (rxn03061; conditional)
  requires: 2-methylisocitrate dehydratase (EC 4.2.1.99)
NADPH + H+ + 3-Oxopropionyl-CoA <=> NADP + 3-Hydroxypropanoyl-CoA (rxn03368; gapfilling)
CoA + H+ + Hydracrylic acid <=> H2O + 3-Hydroxypropanoyl-CoA (rxn02261; conditional)
  requires: 3-hydroxyisobutyryl-CoA hydrolase (EC 3.1.2.4)
NAD + Hydracrylic acid <=> NADH + H+ + 3-Oxopropanoate (rxn01174; conditional)
  requires: 3-hydroxypropionate dehydrogenase (EC 1.1.1.59)
NAD + CoA + 3-Oxopropanoate <=> NADH + CO2 + Acetyl-CoA (rxn00501; conditional)
  requires: Methylmalonate-semialdehyde dehydrogenase [inositol] (EC 1.2.1.27) OR Methylmalonate-semialdehyde dehydrogenase (EC 1.2.1.27)
NADP + CoA + 3-Oxopropanoate <=> NADPH + CO2 + Acetyl-CoA (rxn00502; conditional)
(R)-1,2-Propanediol => H2O + Propanal (rxn15324; gapfilling)
(S)-Propane-1,2-diol => H2O + Propanal (rxn15325; gapfilling)
NADP + CoA + 3-Oxopropanoate <=> NADPH + H+ + Malonyl-CoA (rxn00532; conditional)
L-Alanine + 3-Oxopropanoate <=> Pyruvate + beta-Alanine (rxn00656; conditional)
  requires: Omega-amino acid--pyruvate aminotransferase (EC 2.6.1.18)
2-Oxoglutarate + beta-Alanine <=> L-Glutamate + 3-Oxopropanoate (rxn00657; conditional)
3-Oxopropanoate <=> H2O + Propynoate (rxn01177; conditional)